Caption: The relationship between AD p athological mechanisms and the therapeutic interventions targeting them. It visually connects key processes like amyloid-β aggregation, tau hyperphosphorylation, oxidative stress, neuroinflammation, and cholinergic deficiency to specific molecular mechanisms from clinical trials, such as cholinergic modulation (sage), antioxidant effects (Curcumin and sage), sirtuin activation (resveratrol), BBB protection (olive oil- and olive-tree-derived compounds ) and neuroprotection (grape-derived polyphenols). Aβ: amyloid β peptide; BBB: blood–brain barrier, CNS: Central Nervous System, IL-8: interleukin-8, NFT: neurofibrillary tangle. Green arrows indicate the benefit from the natural product and the pathway they regulate, while red stars indicate the problem or molecular mechanism characterized in Alzheimer’s disease
Paper: Natural Products in Alzheimer’s Disease: A Systematic Review of Clinical Trials and Underlying Molecular Mechanisms. Maria T. Bayo Jimenez, et al. Int J Mol Sci. 2025 Nov;26(21). PMC12609458, F5
Pathway figure: Relationship between AD p athological mechanisms and the therapeutic interventions targeting them
